SST2 receptor
Class: G protein-coupled receptor
Family: Somatostatin receptors
Genes: human SSTR2; mouse Sstr2; rat Sstr2

Ligands:
1. Endogenous: CST-17 [CORT] (agonist, full agonist; pKi 8.8-9.3; human; PMID 9650799, 10598788, 15333679)
2. Endogenous: SRIF-14 [SST|Sst|Sst] (agonist, full agonist; pKi 8.8-9.6; mouse; PMID 9600011)
3. Endogenous: SRIF-14 [SST|Sst|Sst] (agonist, full agonist; pKi 8.8; rat; PMID 9600011)
4. Endogenous: SRIF-14 [SST|Sst|Sst] (agonist, full agonist; pKi 8.9-10.5; human; PMID 9784130, 8769372, 9650799, 10598788, 15333679, 7988476, 11520208, 9724791, 9652348)
5. Endogenous: SRIF-28 [SST|Sst|Sst] (agonist, full agonist; pKi 8.4-10.2; human; PMID 8769372, 9650799, 10598788, 15333679, 7988476, 9652348)
6. Endogenous: SRIF-28 [SST|Sst|Sst] (agonist, full agonist; pKi 8.8; rat; PMID 9600011)
7. Endogenous: SRIF-28 [SST|Sst|Sst] (agonist, full agonist; pIC50 9.0-9.5; mouse; PMID 9600011)
8. Approved drug: edotreotide (agonist, full agonist; pIC50 8.6; human; PMID 10774879)
9. Approved drug: lanreotide (agonist, full agonist; pKi 6.9-9.1; mouse; PMID 9600011)
10. Approved drug: lanreotide (agonist, full agonist, selective; pKi 8.7-9.6; human; PMID 8769372, 9650799, 10598788, 7988476, 9652348)
11. Approved drug: lanreotide (agonist, full agonist; pKi 8.8; rat; PMID 9600011)
12. Approved drug: octreotide (agonist, full agonist; pKi 8.7; rat; PMID 9600011)
13. Approved drug: octreotide (agonist, full agonist; pKi 7.5-9.2; mouse; PMID 9600011)
14. Approved drug: octreotide (agonist, full agonist, selective; pKi 8.7-9.9; human; PMID 8769372, 9650799, 10598788, 7988476, 9724791, 9652348)
15. Approved drug: paltusotine (agonist; pEC50 9.6; human; PMID 36655128)
16. Approved drug: paltusotine (agonist; pEC50 8.9; rat; PMID 36655128)
17. Approved drug: pasireotide (agonist; pEC50 7.8-9.1; rat; PMID 19910453, 21493671)
18. Approved drug: pasireotide (agonist, full agonist; pIC50 9.0; human; PMID 15477717)
19. Approved drug: pasireotide (agonist, partial agonist; pEC50 7.6; rat; PMID 21493671)
20. Approved drug: vapreotide (agonist, full agonist; pKi 6.1-9.2; mouse; PMID 9600011)
21. Approved drug: vapreotide (agonist, full agonist; pKi 9.1; rat; PMID 9600011)
22. Approved drug: vapreotide (agonist, full agonist; pKi 8.3-10.1; human; PMID 8769372, 7988476)
23. Approved drug: pasireotide (antagonist; pEC50 5.0; rat; PMID 19910453)
24. AM3 (agonist, full agonist; pIC50 8.6; human; PMID 20956465)
25. BIM 23023 (agonist, full agonist; pKi 7.0-9.4; mouse; PMID 9600011)
26. BIM 23023 (agonist, full agonist; pKi 9.2; rat; PMID 9600011)
27. BIM 23023 (agonist, full agonist; pKi 9.4; human; PMID 7988476)
28. BIM 23027 (agonist; pIC50 9.7; rat; PMID 9121614)
29. BIM 23027 (agonist, selective; pIC50 10.9; human; PMID 8646408)
30. BIM 23027 (agonist, full agonist; pIC50 10.2-12.0; mouse; PMID 8100350, 8769370)
31. BIM 23030 (agonist, full agonist; pIC50 8.2; mouse; PMID 8100350)
32. BIM 23030 (agonist, full agonist; pKi 7.7-7.9; human; PMID 9650799, 10598788, 9652348)
33. BIM 23034 (agonist, full agonist; pKi 8.6; human; PMID 7988476)
34. BIM 23034 (agonist, full agonist; pIC50 11.7; mouse; PMID 8100350)
35. BIM 23052 (agonist, full agonist; pKi 8.1-8.8; human; PMID 8769372, 9650799, 10598788, 9652348)
36. BIM 23056 (agonist, full agonist; pKi 6.2-6.7; human; PMID 8769372, 9650799, 10598788, 9652348)
37. BIM 23059 (agonist, full agonist; pKi 9.4; human; PMID 7988476)
38. BIM 23059 (agonist, full agonist; pIC50 11.1; mouse; PMID 8100350)
39. BIM 23060 (agonist, full agonist; pIC50 10.9; mouse; PMID 8100350)
40. BIM 23060 (agonist, full agonist; pKi 9.2; human; PMID 7988476)
41. BIM 23066 (agonist, full agonist; pIC50 8.5; mouse; PMID 8100350)
42. BIM 23068 (agonist, full agonist; pIC50 9.8; mouse; PMID 8100350)
43. BIM 23068 (agonist, full agonist; pKi 8.8; human; PMID 7988476)
44. BIM 23197 (agonist, full agonist; pIC50 9.7; human; PMID 9045884)
45. BOC-ATE (agonist, full agonist; pIC50 9.1; human; PMID 15709181)
46. CGP 23996 (agonist, full agonist; pKi 8.6-9.1; human; PMID 8769372, 9650799, 10598788, 9652348)
47. DC 23-60 (agonist, full agonist; pIC50 9.0; mouse; PMID 8100350)
48. DC 23-60 (agonist, full agonist; pKi 9.6; human; PMID 7988476)
49. EC 5-21 (agonist, full agonist; pKi 10.6; human; PMID 7988476)
50. EC 5-21 (agonist, full agonist; pIC50 8.3; mouse; PMID 8100350)
51. Ga-DOTA-NOC (agonist, full agonist; pIC50 8.7; human; PMID 17225119)
52. Ga-KE88 (agonist, full agonist; pIC50 8.4; human; PMID 18381940)
53. In-NODAGATOC (agonist, full agonist; pIC50 8.8; human; PMID 12009943)
54. KE 108 (agonist; pEC50 7.9-10.2; rat; PMID 19910453, 21493671)
55. KE 108 (agonist, full agonist; pIC50 9.0; human; PMID 12450568)
56. KE 108 (agonist, partial agonist; pEC50 7.6; rat; PMID 21493671)
57. L-054,522 (agonist, full agonist, selective; pKi 11.0; human; PMID 9724791)
58. L-362,855 (agonist, full agonist; pKi 8.4-8.8; human; PMID 9650799, 10598788, 9652348)
59. L-362,855 (agonist, full agonist; pKi 7.9; rat; PMID 9600011)
60. L-362,855 (agonist, full agonist; pKi 7.0-8.5; mouse; PMID 9600011)
61. L-363,301 (agonist, full agonist; pKi 8.3-8.5; human; PMID 9650799, 10598788)
62. L-363,301 (agonist, full agonist; pIC50 8.1-9.1; mouse; PMID 8100350, 8769370)
63. L-363,377 (agonist, full agonist; pIC50 9.4; mouse; PMID 8769370)
64. L-363,377 (agonist, full agonist; pKi 9.3; human; PMID 9784130, 9724791)
65. L-363,409 (agonist, full agonist; pIC50 12.0; mouse; PMID 8769370)
66. L-779,976 (agonist; pEC50 10.1; rat; PMID 15855408)
67. L-779,976 (agonist, full agonist, selective; pKi 10.3; human; PMID 9784130)
68. L-779,976 (agonist, partial agonist; pEC50 9.2; rat; PMID 15855408)
69. NC 4-28B (agonist, full agonist; pIC50 10.0-11.7; mouse; PMID 8100350, 8769370)
70. NC 4-28B (agonist, full agonist; pKi 8.4; human; PMID 7988476)
71. NC 8-12 (agonist, full agonist; pIC50 9.5; mouse; PMID 8769370)
72. NC 8-12 (agonist, full agonist; pKi 10.6; human; PMID 7988476)
73. NOC-ATE (agonist, full agonist; pIC50 8.4; human; PMID 15709181)
74. NODAGA-[Tyr3]-octreotide (agonist, full agonist; pIC50 8.5; human; PMID 12009943)
75. SRIF-14 [SST|Sst|Sst] (agonist; pEC50 9.0-9.1; rat; PMID 15855408)
76. SiFA-Asn(AcNH-β-Glc)-PEG-Tyr3-octreotate (agonist, full agonist; pIC50 8.5; human; PMID 21082773)
77. SiFA-Asn(AcNH-β-Glc)-Tyr3-octreotate (agonist, full agonist; pIC50 8.4; human; PMID 21082773)
78. Tyr3-octreotide (agonist, selective; human)
79. Y-KE88 (agonist, full agonist; pIC50 8.0; human; PMID 18381940)
80. [111In,90Y]DOTA-LAN (agonist, full agonist; pIC50 7.6; human; PMID 12937948)
81. [111In,90Y]DOTA-NOC (agonist, full agonist; pIC50 8.4; human; PMID 12937948)
82. [111In,90Y]DOTA-OC (agonist, full agonist; pIC50 7.7; human; PMID 12937948)
83. [111In,90Y]DOTA-TOC (agonist, full agonist; pIC50 7.9; human; PMID 12937948)
84. [111In]DOTA-BOC-ATE (agonist, full agonist; pIC50 8.8; human; PMID 15709181)
85. [111In]DOTA-NOC (agonist, full agonist; pIC50 8.5; human; PMID 12937948)
86. [111In]DOTA-NOC-ATE (agonist, full agonist; pIC50 8.7; human; PMID 15709181)
87. [125I]BIM23027 (agonist, full agonist; pIC50 9.7; rat; PMID 9121614)
88. [125I]CGP 23996 (agonist, full agonist; pKd 9.8; human; PMID 10598788, 9652348)
89. [125I]LTT-SRIF-28 (agonist, full agonist; pKd 9.0-9.3; rat; PMID 6114372, 6125148)
90. [125I]LTT-SRIF-28 (agonist, full agonist; pKd 9.9-10.0; human; PMID 9784130, 9650799, 9652348)
91. [125I]MK-678 (agonist, full agonist; pKd 9.6; mouse; PMID 8100350)
92. [125I]Tyr10-CST14 (agonist, full agonist; pKd 9.4; human; PMID 9650799, 10598788)
93. [125I]Tyr11-SRIF-14 (agonist, full agonist; pKd 9.0; rat; PMID 6125148)
94. [125I]Tyr11-SRIF-14 (agonist, full agonist; pKd 9.2; mouse; PMID 8769370)
95. [125I]Tyr3 SMS 201-995 (agonist, full agonist; pKd 9.5; rat; PMID 2859510)
96. [125I]Tyr3 SMS 201-995 (agonist, full agonist; pKd 9.9; human; PMID 10598788, 9652348)
97. [125I]Tyr3 SMS 201-995 (agonist, full agonist; pIC50 8.9; human; PMID 11807604)
98. [125I][Tyr3,Thr8]octreotide (agonist, full agonist; pIC50 9.3; human; PMID 11807604)
99. [67Ga]NODAGA-[Tyr3]octreotide (agonist, full agonist; pIC50 8.5; human; PMID 12009943)
100. [Ga-DOTA,Tyr3,Thr8]octreotide (agonist, full agonist; pIC50 9.7; human; PMID 17225119, 10774879)
101. cortistatin-14 [Cort|Cort] (agonist, full agonist; pKi 8.4-9.0; human; PMID 9650799, 10598788, 9652348)
102. demotate 2 (agonist, full agonist; pIC50 8.5; human; PMID 16568203)
103. maltotriose-[125I][Tyr3,Thr8]octreotide (agonist, full agonist; pIC50 9.0; human; PMID 11807604)
104. seglitide (agonist, full agonist; pKi 9.3; rat; PMID 9600011)
105. seglitide (agonist, full agonist, selective; pKi 8.8-10.3; human; PMID 8769372, 9650799, 10598788, 7988476, 9724791, 9652348)
106. seglitide (agonist, full agonist; pKi 7.1-9.9; mouse; PMID 9600011)
107. veldoreotide (agonist; human; PMID 11145612)
108. AC-178,335 (antagonist; pKi 6.8; rat; PMID 9804621)
109. BASS antagonist (antagonist; pKi 9.5; human; PMID 8863814)
110. BIM 23454 (antagonist; pIC50 7.5; human; PMID 11897676)
111. BIM 23627 (antagonist, selective; pIC50 8.2; human; PMID 11897676)
112. DOTA-JR11 (antagonist, selective; human; PMID 18543899)
113. DOTA-BASS (antagonist; pIC50 8.8; human; PMID 18543899)
114. Ga-NODAGA-LM3 (antagonist; pIC50 8.9; human; PMID 21680701)
115. KE 108 (antagonist; pEC50 5.0; rat; PMID 19910453)
116. PRL-2915 (antagonist; pKi 7.9; rat; PMID 9544214)
117. PRL-2970 (antagonist; pKi 7.6; rat; PMID 9544214)
118. [D-Tyr8]CYN 154806 (antagonist, selective; pKd 8.1-8.9; human; PMID 12616335)
119. [L-Tyr8]CYN 154806 (antagonist; pKi 8.1-8.4; human; PMID 12616335)
120. analog 3 [PMID:18543899] (antagonist; pIC50 9.1; human; PMID 18543899)
121. analog 30 [PMID:18543899] (antagonist; pIC50 8.8; human; PMID 18543899)
122. analog 31 [PMID:18543899] (antagonist; pIC50 9.1; human; PMID 18543899)
123. analog 32 [PMID:18543899] (antagonist; pIC50 8.9; human; PMID 18543899)